EGR4: pathway-derived functional interactions
Reactome functional interaction network. Organism: Homo sapiens.

EGR4 acts on [expression control] IL2, TNF.
EGR4 acts on and is inhibited (-) by [activation, inhibition] PRKCQ.
EGR4 is acted on by [expression control] SRF.
EGR4 is functionally linked, without direction, to [same complex, shared input] NFATC1, NFATC2, NFATC3.